Reaction: (5Z,8Z,11Z,14Z)-eicosatetraenoate (MNXM1107770) + Lysophosphatidylcholine (homo sapiens, C18:0) cytosol (MNXM146585) = Phosphatidylcholine (homo sapiens, C18:0, C20:4) cytosol (MNXM147594) + H2O (WATER)
Not balanced or not checked.
Compounds:
- (5Z,8Z,11Z,14Z)-eicosatetraenoate (MNXM1107770; chebi:32395), C20H31O2, charge -1, SMILES CCCCC/C=C\C/C=C\C/C=C\C/C=C\CCCC(=O)[O-]
- Lysophosphatidylcholine (homo sapiens, C18:0) cytosol (MNXM146585; biggM:lpchol_hs_18_0)
- Phosphatidylcholine (homo sapiens, C18:0, C20:4) cytosol (MNXM147594; biggM:pchol_hs_18_0_20_4)
- H2O (WATER; mnx:WATER), H2O, charge 0, SMILES [H]O[H]

The same reaction in each source database:
- BiGG: H+ + Arachidonic acid + Lysophosphatidylcholine (homo sapiens, C18:0) cytosol = H2O H2O + Phosphatidylcholine (homo sapiens, C18:0, C20:4) cytosol

Names: PLA2 2 18 0 20 4

Source identifiers: BiGG PLA2_2_18_0_20_4
MetaNetX MNXR102887
